Deptropine H1-Antihistamine Blood Vessel Constriction Action Pathway (SMP0175028)

Organism: Homo sapiens
Category: Metabolite Pathway / Drug Action

Summary
Deptropine is an H1-antihistamine. H1-antihistamines interfere with the agonist action of histamine at the H1 receptor and are administered to attenuate inflammatory process in order to treat conditions such as allergic rhinitis, allergic conjunctivitis, and urticaria. H1-antihistamines act on H1 receptors in T-cells to inhibit the immune response, in blood vessels to constrict dilated blood vessels, and in smooth muscles of lungs and intestines to relax those muscles. Allergies causes blood vessel dilation which causes swelling (edema) and fluid leakage. Deptropine inhibits the H1 histamine receptor on blood vessel endothelial cells. This normally activates the Gq signalling cascade which activates phospholipase C which catalyzes the production of Inositol 1,4,5-trisphosphate (IP3) and Diacylglycerol (DAG). Because of the inhibition, IP3 doesn't activate the release of calcium from the sarcoplasmic reticulum, and DAG doesn't activate the release of calcium into the cytosol of the endothelial cell. This causes a low concentration of calcium in the cytosol, and it, therefore, cannot bind to calmodulin. Calcium bound calmodulin is required for the activation of the calmodulin-binding domain of nitric oxide synthase. The inhibition of nitric oxide synthesis prevents the activation of myosin light chain phosphatase. This causes an accumulation of myosin light chain-phosphate which causes the muscle to contract and the blood vessel to constrict, decreasing the swelling and fluid leakage from the blood vessels caused by allergens.

Proteins
Protein kinase C alpha type (PRKCA, P17252); Histamine H1 receptor (HRH1, P35367); Nitric oxide synthase, endothelial (NOS3, P29474); Voltage-dependent P/Q-type calcium channel subunit alpha-1A (CACNA1A, O00555); Voltage-dependent L-type calcium channel subunit beta-1 (CACNB1, Q02641); Voltage-dependent calcium channel subunit alpha-2/delta-2 (CACNA2D2, Q9NY47); Inositol 1,4,5-trisphosphate receptor type 1 (ITPR1, Q14643); Myosin light chain 3 (MYL3, P08590); Calmodulin-1 (CALM1, P0DP23); Myosin light chain kinase, smooth muscle (MYLK, Q15746); Phospholipase; Calmodulin

Genes in the diagram
GNAQ, PLCB1, PPP1CB

Compounds and other labels in the diagram
Activation; Calcium; Citrulline; Deptropine; diacylglycerol; FAD; Flavin Mononucleotide; Histamine; Hydrogen Ion; Inhibition; Inositol 1,4,5-trisphosphate; L-Arginine; Magnesium; Manganese; NADP; NADPH; Nitric oxide; Oxygen; Phosphatidylinositol 4,5-bisphosphate; Protein; Tetrahydrobiopterin; Water

References
PMID 22035879, PMID 7913608, PMID 2174351, PMID 11752352, PMID 2890562, PMID 6701456, PMID 6387510, PMID 1678430, PMID 4074605, PMID 6449094, PMID 29126136, PMID 6385987, PMID 7925473, PMID 12508121, PMID 3417683, PMID 3357795, PMID 2789520